EC 2.4.2.8: hypoxanthine phosphoribosyltransferase (BRENDA) (part 2 of 13)

Reaction and mechanism:
- IMP + diphosphate = hypoxanthine + 5-phospho-alpha-D-ribose 1-diphosphate (Thr47 binds diphosphate); Tritrichomonas suis [Munagala 1998a]
- IMP + diphosphate = hypoxanthine + 5-phospho-alpha-D-ribose 1-diphosphate (active site structure); Toxoplasma gondii, Tritrichomonas suis, Trypanosoma cruzi [Heroux 1999a, Heroux 1999b, Munagala 1998b, Heroux 2000, Lee 2001, Sauve 2003, Somoza 1996]
- IMP + diphosphate = hypoxanthine + 5-phospho-alpha-D-ribose 1-diphosphate (binding structure involving residue K68 at the AB-dimer interface and residues V96 and D97 of the opposing subunit, overview. Residues E133 and D137 block the binding of 5-phospho-alpha-D-ribose 1-diphosphate, mechanism, overview); Homo sapiens [Canyuk 2008]
- IMP + diphosphate = hypoxanthine + 5-phospho-alpha-D-ribose 1-diphosphate (catalytic mechanism); Toxoplasma gondii, Homo sapiens, Tritrichomonas suis [Heroux 1999a, Heroux 1999b, Xu 1997, Munagala 1998b, Heroux 2000, Wang 2001, Sauve 2003]
- IMP + diphosphate = hypoxanthine + 5-phospho-alpha-D-ribose 1-diphosphate (during catalysis a long flexible loop closes over the active site, functional role); Trypanosoma cruzi [Lee 2001]
- IMP + diphosphate = hypoxanthine + 5-phospho-alpha-D-ribose 1-diphosphate (essential role of Ser95-Tyr96 dyade in catalysis); Leishmania donovani [Jardim 1997]
- IMP + diphosphate = hypoxanthine + 5-phospho-alpha-D-ribose 1-diphosphate (kinetic mechanism); Homo sapiens [Xu 1997]
- IMP + diphosphate = hypoxanthine + 5-phospho-alpha-D-ribose 1-diphosphate (kinetic model); Tritrichomonas suis [Munagala 1998a]
- IMP + diphosphate = hypoxanthine + 5-phospho-alpha-D-ribose 1-diphosphate (ordered bi bi kinetic mechanism with 5-phospho-alpha-D-ribose 1-diphosphate binding first followed by the purine base); Plasmodium falciparum [Raman 2005]
- IMP + diphosphate = hypoxanthine + 5-phospho-alpha-D-ribose 1-diphosphate (ordered bi bi reaction mechanism, formation of dead-end complexes with purine substrates and diphosphate); Trypanosoma cruzi [Wenck 2004]
- IMP + diphosphate = hypoxanthine + 5-phospho-alpha-D-ribose 1-diphosphate (ordered bi-bi mechanism); Tritrichomonas suis, Giardia intestinalis [Munagala 1998a, Page 1999]
- IMP + diphosphate = hypoxanthine + 5-phospho-alpha-D-ribose 1-diphosphate (ordered reaction mechanism, 5-phospho-alpha-D-ribose 1-diphosphate-Mg2+ binds first followed by the purine base. After the covalent reaction, diphosphate then dissociates from the complex and the nucleoside monophosphate is released in the rate-limiting step); Homo sapiens [Keough 2009]
- IMP + diphosphate = hypoxanthine + 5-phospho-alpha-D-ribose 1-diphosphate (ordered reaction mechanism. The substrates bind in a functionally ordered fashion, with 5-phospho-alpha-D-ribose 1-diphosphate binding first in the forward direction and IMP or GMP first in the reverse reaction, transition state structure and 5'-phosphate binding structure on HGPRT, overview); Homo sapiens [Deng 2010]
- IMP + diphosphate = hypoxanthine + 5-phospho-alpha-D-ribose 1-diphosphate (reaction mechanism); Caldanaerobacter subterraneus subsp. tengcongensis [Chen 2003]
- IMP + diphosphate = hypoxanthine + 5-phospho-alpha-D-ribose 1-diphosphate (reaction mechanism, function and influence of invariant active site loop I residues on enzyme efficiency in forward and reverse reaction); Trypanosoma cruzi [Butterworth 2004]
- IMP + diphosphate = hypoxanthine + 5-phospho-alpha-D-ribose 1-diphosphate (reaction mechanism, the flexible loop II, comprising 12 amino acid residues, closes over the active site of the enzyme as it approaches the transition state, the loop is required for full activity, structure-function relationship for the conserved residues); Trypanosoma cruzi [Medrano 2003]
- IMP + diphosphate = hypoxanthine + 5-phospho-alpha-D-ribose 1-diphosphate (residue F36 is responsible for substrate specificity, structure-function relationship); Homo sapiens [Raman 2004]
- IMP + diphosphate = hypoxanthine + 5-phospho-alpha-D-ribose 1-diphosphate (residue L44 is responsible for substrate specificity, structure-function relationship); Plasmodium falciparum [Raman 2004]
- IMP + diphosphate = hypoxanthine + 5-phospho-alpha-D-ribose 1-diphosphate (residues I99-L121 form the catalytic loop); Homo sapiens [Wang 2001]
- IMP + diphosphate = hypoxanthine + 5-phospho-alpha-D-ribose 1-diphosphate (sequential mechanism with 5-phospho-alpha-D-ribose 1-diphosphate binding first, active site helix comprising D137-D153 with key active site residues K68, D137, and K165, substrate binding sites and structures, overview); Homo sapiens [Keough 2005]
- IMP + diphosphate = hypoxanthine + 5-phospho-alpha-D-ribose 1-diphosphate (substrate binding structure and mechanism, a non-proline cis-peptide may be essential for activity); Caldanaerobacter subterraneus subsp. tengcongensis [Chen 2005]

Natural substrates and products:
- enzyme is essential for salvaging exogenous purine bases; Tritrichomonas suis, Cryptosporidium parvum, Leishmania tarentolae [Munagala 1998a, Doyle 1998, Monzani 2002]
- enzyme-deficiency is involved in development of gout; Homo sapiens [Wu 2007]
- locus of Lesch-Nyhan syndrome, activator of the prodrugs 6-mercaptopurine and allopurinol; Homo sapiens [Xu 1997, Lee 2001]
- no incorporation of xanthine in vivo; Cryptosporidium parvum [Doyle 1998]
- salvage incorporation of exogenous purine nucleotides, no de novo synthesis; Tritrichomonas suis, Cryptosporidium parvum, Leishmania donovani, Toxoplasma gondii, Trypanosoma cruzi, Leishmania tarentolae [Munagala 1998a, Doyle 1998, Shih 1998, Heroux 2000, Lee 2001, Monzani 2002]
- the enzyme activity is regulated by stabilization and destabilization of the enzyme through release or binding of product and substrates, overview; Plasmodium falciparum [Raman 2005]
- the enzyme is organized in a branched bi-enzyme system with xanthine oxidase, EC 1.17.3.2; Homo sapiens [Kalra 2007]
- the parasite depends on the human host purine salvage pathway enzyme hypoxanthine guanine xanthine phosphoribosyltransferase for survival, because it does not have a de novo pathway for synthesis of nucleotides on its own; Plasmodium falciparum [Mbewe 2007]
- GMP + diphosphate -> guanine + 5-phospho-alpha-D-ribose 1-diphosphate; Homo sapiens [Raman 2004]
- GMP + diphosphate <=> guanine + 5-phospho-alpha-D-ribose 1-diphosphate; Trypanosoma cruzi, Legionella pneumophila, Plasmodium falciparum [Butterworth 2004, Wenck 2004, Zhang 2016, Roy 2015a]
- guanine + 5-phospho-alpha-D-ribose 1-diphosphate -> GMP + diphosphate; Leishmania donovani, Homo sapiens, Tritrichomonas suis, Cryptosporidium parvum, Toxoplasma gondii, Plasmodium falciparum, Caldanaerobacter subterraneus subsp. tengcongensis, Pyrococcus horikoshii, Mycobacterium tuberculosis, Mycobacterium tuberculosis H37Rv, Sus scrofa, Lontra longicaudis, Mirounga angustirostris, Schistosoma mansoni, Trypanosoma brucei brucei [Jardim 1997, Xu 1997, Munagala 1998a, Doyle 1998, Shih 1998, Heroux 2000, Raman 2004, Chen 2005, de Souza Dantas 2008, Keough 2009, Biazus 2009, Gayathri 2008, Clinch 2013, Barjau Perez-Milicua 2015, Roy 2015b, Patta 2015, Romanello 2019, Roy 2016, Teran 2016, Zhang 2023]
- guanine + 5-phospho-alpha-D-ribose 1-diphosphate <=> GMP + diphosphate; Plasmodium falciparum, Homo sapiens, Legionella pneumophila [Raman 2005, Keough 2005, Deng 2010, Karnawat 2015, Zhang 2016]
- guanine + 5-phospho-alpha-D-ribose 1-diphosphate <=> GMP + diphosphate (6-oxopurine salvage pathway reaction); Caldanaerobacter subterraneus subsp. tengcongensis [You 2003]
- guanine + 5-phospho-alpha-D-ribose 1-diphosphate <=> GMP + diphosphate (salvage synthesis); Homo sapiens [Zoref-Shani 2003]
- guanosine + 5-phospho-alpha-D-ribose 1-diphosphate -> GMP + diphosphate; Homo sapiens, Plasmodium falciparum, Zobellia galactanivorans, Zobellia galactanivorans CCUG 47099, Zobellia galactanivorans Dsij, Zobellia galactanivorans DSM 12802, Zobellia galactanivorans CIP 106680, Zobellia galactanivorans NCIMB 13871, Tursiops truncatus, Mycolicibacterium smegmatis, Mycolicibacterium smegmatis ATCC 700084, Mycolicibacterium smegmatis mc(2)155 [Keough 2018, Acosta 2020, Lopez-Cruz 2016, Knejzlik 2020, Spacek 2017, Townsend 2018]
- guanosine + 5-phospho-alpha-D-ribose 1-diphosphate <=> GMP + diphosphate; Plasmodium falciparum, Mycobacterium tuberculosis, Mycobacterium tuberculosis H37Rv, Mycobacterium tuberculosis ATCC 25618 [Ducati 2017, Eng 2017]
- hypoxanthine + 5-phospho-alpha-D-ribose 1-diphosphate -> IMP + diphosphate; Leishmania donovani, Homo sapiens, Tritrichomonas suis, Cryptosporidium parvum, Toxoplasma gondii, Trypanosoma cruzi, Plasmodium falciparum, Caldanaerobacter subterraneus subsp. tengcongensis, Pyrococcus horikoshii, Mycobacterium tuberculosis, Mycobacterium tuberculosis H37Rv, Rattus norvegicus, Sus scrofa, Lontra longicaudis, Mirounga angustirostris, Thermus thermophilus, Thermus thermophilus DSM 7039, Thermus thermophilus ATCC BAA-163, Escherichia coli, Zobellia galactanivorans, Zobellia galactanivorans CCUG 47099, Zobellia galactanivorans Dsij, Zobellia galactanivorans DSM 12802, Zobellia galactanivorans CIP 106680, Zobellia galactanivorans NCIMB 13871, Tursiops truncatus, Mycolicibacterium smegmatis, Mycolicibacterium smegmatis ATCC 700084, Mycolicibacterium smegmatis mc(2)155, Schistosoma mansoni, Trypanosoma brucei brucei [Jardim 1997, Xu 1997, Munagala 1998a, Doyle 1998, Shih 1998, Heroux 2000, Lee 2001, Raman 2004, Chen 2005, Chaudhary 2005, Kalra 2007, de Souza Dantas 2008, Keough 2009, Biazus 2009, Gayathri 2008, Baranowska-Bosiacka 2009, Clinch 2013, Barjau Perez-Milicua 2015, Roy 2015b, Patta 2015, Keough 2018, Fateev 2018, Valsecchi 2016, Opoku 2019, Eng 2016]
- hypoxanthine + 5-phospho-alpha-D-ribose 1-diphosphate -> IMP + diphosphate; further papers [Acosta 2020, Lopez-Cruz 2016, Knejzlik 2020, Spacek 2017, Romanello 2019, Townsend 2018, Roy 2016, Teran 2016]
- hypoxanthine + 5-phospho-alpha-D-ribose 1-diphosphate -> IMP + diphosphate (the enzyme is involved in the purine salvage pathway); Plasmodium falciparum [Mbewe 2007]
- hypoxanthine + 5-phospho-alpha-D-ribose 1-diphosphate <=> IMP + diphosphate; Plasmodium falciparum, Homo sapiens, Legionella pneumophila, Mycobacterium tuberculosis, Mycobacterium tuberculosis H37Rv, Mycobacterium tuberculosis ATCC 25618 [Raman 2005, Keough 2005, Deng 2010, Canyuk 2008, Karnawat 2015, Zhang 2016, Ducati 2017, Eng 2017, Zhang 2023]
- hypoxanthine + 5-phospho-alpha-D-ribose 1-diphosphate <=> IMP + diphosphate (6-oxopurine salvage pathway reaction); Caldanaerobacter subterraneus subsp. tengcongensis [You 2003, Chen 2003]
- hypoxanthine + 5-phospho-alpha-D-ribose 1-diphosphate <=> IMP + diphosphate (salvage synthesis); Homo sapiens [Zoref-Shani 2003]
- IMP + diphosphate -> hypoxanthine + 5-phospho-alpha-D-ribose 1-diphosphate; Homo sapiens [Raman 2004]
- IMP + diphosphate <=> hypoxanthine + 5-phospho-alpha-D-ribose 1-diphosphate; Trypanosoma cruzi, Legionella pneumophila, Plasmodium falciparum [Medrano 2003, Butterworth 2004, Wenck 2004, Zhang 2016, Roy 2015a]
- xanthine + 5-phospho-alpha-D-ribose 1-diphosphate -> ? + diphosphate; Plasmodium falciparum, Homo sapiens [Keough 2009, Gayathri 2008]
- xanthine + 5-phospho-alpha-D-ribose 1-diphosphate -> xanthosine 5'-phosphate + diphosphate (mutant F36L, no activity with the wild-type enzyme); Homo sapiens [Raman 2004]
- xanthine + 5-phospho-alpha-D-ribose 1-diphosphate -> xanthosine 5'-phosphate + diphosphate (wild-type enzyme); Plasmodium falciparum [Raman 2004]
- xanthine + 5-phospho-alpha-D-ribose 1-diphosphate -> XMP + diphosphate; Homo sapiens, Plasmodium falciparum [Clinch 2013, Roy 2015b]
- xanthine + 5-phospho-alpha-D-ribose 1-diphosphate -> XMP + diphosphate (reaction of EC 2.4.2.22); Plasmodium falciparum [Spacek 2017, Roy 2016]
- xanthine + 5-phospho-alpha-D-ribose 1-diphosphate <=> xanthosine 5'-phosphate + diphosphate (low activity); Plasmodium falciparum [Raman 2005]
- xanthine + 5-phospho-alpha-D-ribose 1-diphosphate <=> XMP + diphosphate; Plasmodium falciparum [Zhang 2023]
- XMP + diphosphate <=> xanthine + 5-phospho-alpha-D-ribose 1-diphosphate; Plasmodium falciparum [Roy 2015a]

Substrates and products:
- 9-deazaguanine is no substrate; Toxoplasma gondii [Heroux 2000]
- L67 side chain participates in hydrophobic interactions between dimer subunits important for the proper positioning of main chain atoms that influence enzyme chemistry and the binding of 5-phospho-alpha-D-ribose 1-diphosphate, diphosphate, and hypoxanthine, residue 69 needs to be small like Gly, which is found there, to avoid sterical interference with binding of 5-phospho-alpha-D-ribose 1-diphosphate and diphosphate as well as the positioning of a metal ion; Trypanosoma cruzi [Butterworth 2004]
- The substrates bind in a functionally ordered fashion, with 5-phospho-alpha-D-ribose 1-diphosphate binding first in the forward direction and IMP or GMP first in the reverse reaction, transition state structure and 5'-phosphate binding structure on HGPRT, overview; Homo sapiens [Deng 2010]
- ZgHGPRT/AMPK is a bifunctional enzyme, which acts as phosphoribosyltransferase or adenylate kinase depending upon the nature of the substrate. Substrate specificity, overview; Zobellia galactanivorans, Zobellia galactanivorans CCUG 47099, Zobellia galactanivorans Dsij, Zobellia galactanivorans DSM 12802, Zobellia galactanivorans CIP 106680, Zobellia galactanivorans NCIMB 13871 [Acosta 2020]
- a mentally retarded child and its asymptomatic uncle have a partial enzyme deficiency, homozygous, while mother and grandmother are heterozygous and not enzyme-deficient; Homo sapiens [Micheli 2002]
- dynamic and conformational properties of purified enzyme alone, in complex with GMP and Mg2+, and in equilibration mixture of enzyme with IMP, Mg2+/diphosphate and hypoxanthine, Mg2+/5-phosphoribosyl 1-diphosphate, and in transition-state analogue complex of enzyme, immucillin-GP and Mg2+/diphosphate; Homo sapiens [Wang 2001]
- formation of dead-end complexes with purine substrates and diphosphate; Trypanosoma cruzi [Wenck 2004]
- forward reaction: transfer of the phosphoribosyl group to N9 position of 6-oxopurines; Trypanosoma cruzi [Lee 2001]
- hypoxanthine phosphoribosyltransferase (EcHPRT) has a strong preference for hypoxanthine as the base substrate; Escherichia coli [Eng 2016]
- kinetic study; Schistosoma mansoni, Leishmania donovani, Homo sapiens, Tritrichomonas suis [Yuan 1990, Jardim 1997, Xu 1997, Munagala 1998b]
- no activity with xanthine, 6-chloroguanine and 6-thioxanthine; Homo sapiens [Zhang 2023]
- no formation of PRPP and 6-oxopurine by pyrophosphorylysis due to disability of binding to nucleotides IMP, GMP, XMP at 40-70°C and substrate concentrations of up to 0.5 mM; Pyrococcus horikoshii [de Souza Dantas 2008]
- no substrate: adenine; Bos taurus, Streptomyces cyanogenus, Saccharomyces cerevisiae [Flaks 1963, Ohe 1980, Nussbaum 1981]
- no substrates: 5-formamido-4-imidazolecarboxamide, uric acid, 8-azaguanine, 2,6-diaminopurine, orotic acid, phosphate; Bos taurus [Flaks 1963]
- purine nucleotide synthesis using TthAPRT and TthHPRT (EC 2.4.2.8). No activity with 2-chloroadenine, 2-fluoroadenine, thymine, 1,2,4-triazole-3-carboxamide, and 1,2,4-triazole-3-carboxy-N-methylamide; Thermus thermophilus, Thermus thermophilus DSM 7039, Thermus thermophilus ATCC BAA-163 [Fateev 2018]
- substrate binding induces conformational changes required for catalysis; Homo sapiens [Keough 2005]
- substrate binding structure involving residue K68 at the AB-dimer interface and residues V96 and D97 of the opposing subunit, overview. Residues E133 and D137 block the binding of 5-phospho-alpha-D-ribose 1-diphosphate, mechanism, overview; Homo sapiens [Canyuk 2008]
- the binding site for the 5'-phosphate is located at residues 132-141; Plasmodium falciparum, Homo sapiens [Keough 2009]
- the conformation of the flexible loop, containing a 3-10 helix and a unique double serine repeat, is important for substrate binding and activation of the enzyme; Caldanaerobacter subterraneus subsp. tengcongensis [Chen 2005]
- the flexibilty of loop IV can influence the substrate specificity; Homo sapiens [Raman 2004]
- the purified recombinant enzyme shows very low activity; Plasmodium falciparum [Raman 2005]
- the two isozymes exhibit similar substrate specificity, kinetic characteristics, and temporal expression patterns, overview; Toxoplasma gondii [Chaudhary 2005]
- xanthine is a poor substrate; Trypanosoma brucei brucei [Teran 2016]
- 2-amino-6-mercaptopurine + 5-phospho-alpha-D-ribose 1-diphosphate -> 2-amino-6-mercaptopurine ribotide + diphosphate; Escherichia coli [Miller 1972]
- 2-hydroxy-6-mercaptopurine + 5-phospho-alpha-D-ribose 1-diphosphate -> 2-hydroxy-6-mercaptopurine ribotide + diphosphate; Escherichia coli [Miller 1972]
- 3-hydroxy-2-pyrazinecarboxamide + 5-phospho-alpha-D-ribose 1-diphosphate -> 3-oxo-4-(5-O-phosphono-beta-D-ribofuranosyl)-3,4-dihydropyrazine-2-carboxamide + diphosphate (T-1105, poor substrate); Homo sapiens [Naesens 2013]
- 3-hydroxy-2-pyrazinecarboxamide + 5-phospho-alpha-D-ribose 1-diphosphate -> ? + diphosphate (T-1105, poor substrate); Homo sapiens [Naesens 2013]
- 6-chloroguanine + 5-phospho-alpha-D-ribose 1-diphosphate -> 6-chloro-GMP + diphosphate; Plasmodium falciparum [Zhang 2023]
- 6-fluoro-3-hydroxy-2-pyrazinecarboxamide + 5-phospho-alpha-D-ribose 1-diphosphate -> 6-fluoro-3-oxo-4-(5-O-phosphono-beta-D-ribofuranosyl)-3,4-dihydropyrazine-2-carboxamide + diphosphate (T-705, poor substrate); Homo sapiens [Naesens 2013]
- 6-fluoro-3-hydroxy-2-pyrazinecarboxamide + 5-phospho-alpha-D-ribose 1-diphosphate -> ? + diphosphate (T-705, poor substrate); Homo sapiens [Naesens 2013]
- 6-mercaptopurine + 5-phospho-alpha-D-ribose 1-diphosphate -> 6-mercaptopurine riboside 5'-phosphate + diphosphate; Thermus thermophilus, Plasmodium falciparum, Homo sapiens [Fateev 2018, Zhang 2023]
- 6-mercaptopurine + 5-phospho-alpha-D-ribose 1-diphosphate -> 6-mercaptopurine ribotide + diphosphate; Bos taurus, Plasmodium lophurae, Escherichia coli [Flaks 1963, Lukens 1957, Schimandle 1987, Miller 1972]
- 6-mercaptopurine + 5-phospho-alpha-D-ribose 1-diphosphate -> 6-thioinosine monophosphate + diphosphate; Homo sapiens [Kalra 2007]
- 6-mercaptopurine + 5-phospho-alpha-D-ribose 1-diphosphate -> thioinosinic monophosphate + diphosphate (a thiopurine antimetabolite; product: a therapeutically active metabolite); Homo sapiens [Kalra 2007]
- 6-thioguanine + 5-phospho-alpha-D-ribose 1-diphosphate -> 6-thio-GMP + diphosphate; Plasmodium lophurae, Plasmodium falciparum, Homo sapiens [Schimandle 1987, Zhang 2023]
- 6-thioxanthine + 5-phospho-alpha-D-ribose 1-diphosphate -> 6-thio-IMP + diphosphate; Plasmodium falciparum [Zhang 2023]
- 8-azaguanine + 5-phospho-alpha-D-ribose 1-diphosphate -> 8-aza-GMP + diphosphate; Plasmodium falciparum, Homo sapiens [Zhang 2023]
- 8-azaguanine + 5-phospho-alpha-D-ribose 1-diphosphate -> 8-aza-IMP + diphosphate (high activity); Thermus thermophilus [Fateev 2018]
- 8-azahypoxanthine + 5-phospho-alpha-D-ribose 1-diphosphate -> 8-aza-IMP + diphosphate; Plasmodium lophurae, Plasmodium falciparum, Homo sapiens [Schimandle 1987, Zhang 2023]
- adenine + 5-phospho-alpha-D-ribose 1-diphosphate -> ?; Tritrichomonas suis [Munagala 1998b]
- adenine + 5-phospho-alpha-D-ribose 1-diphosphate -> AMP + diphosphate (low activity); Thermus thermophilus, Thermus thermophilus DSM 7039, Thermus thermophilus ATCC BAA-163 [Fateev 2018]
- allopurinol + 5-phospho-alpha-D-ribose 1-diphosphate -> ?; Thermus thermophilus [Fateev 2018]
- allopurinol + 5-phospho-alpha-D-ribose 1-diphosphate -> allopurinol ribonucleoside 5'-monophosphate + diphosphate; Plasmodium falciparum, Homo sapiens [Keough 1999, Zhang 2023]

References:
[Flaks 1963] Flaks, J.G. Nucleotide synthesis from 5-phosphoribosylpyrophosphate (1963), Methods Enzymol., 6, 136-158.
[Lukens 1957] Lukens, L.N.; Herrington, K.A. Enzymic formation of 6-mercaptopurine ribotide (1957), Biochim. Biophys. Acta, 24, 432-433.
[Schimandle 1987] Schimandle, C.M.; Mole, L.A.; Sherman, I.W. Purification of hypoxanthine-guanine phosphoribosyltransferase of Plasmodium lophurae (1987), Mol. Biochem. Parasitol., 23, 39-45.
[Ohe 1980] Ohe, T.; Watanabe, Y. Purification and properties of hypoxanthine phosphoribosyltransferase from Streptomyces cyanogenus (1980), Agric. Biol. Chem., 44, 1999-2006.
[Miller 1972] Miller, R.L.; Ramsey, G.A.; Krenitsky, T.A.; Elion, G.B. Guanine phosphoribosyltransferase from Escherichia coli, specificity and properties (1972), Biochemistry, 11, 4723-4731.
[Nussbaum 1981] Nussbaum, R.L.; Caskey, C.T. Purification and characterization of hypoxanthine-guanine phosphoribosyltransferase from Saccharomyces cerevisiae (1981), Biochemistry, 20, 4584-4590.
[Yuan 1990] Yuan, L.; Craig, S.P.; McKerrow, J.H.; Wang, C.C. The hypoxanthine-guanine phosphoribosyltransferase of Schistosoma mansoni. Further characterization and gene expression in Escherichia coli (1990), J. Biol. Chem., 265, 13528-13532.
[Heroux 1999a] Heroux, A.; White, E.L.; Ross, L.J.; Davis, R.L.; Borhani, D.W. Crystal structure of Toxoplasma gondii hypoxanthine-guanine phosphoribosyltransferase with XMP, pyrophosphate, and two Mg2+ Ions Bound: insights into the catalytic mechanism (1999), Biochemistry, 38, 14495-14506.
[Heroux 1999b] Heroux, A.; White, E.L.; Ross, L.J.; Borhani, D.W. Crystal structures of the Toxoplasma gondii hypoxanthine-guanine phosphoribosyltransferase-GMP and -IMP complexes: comparison of purine binding interactions with the XMP complex (1999), Biochemistry, 38, 14485-14494.
[Jardim 1997] Jardim, A.; Ullman, B. The conserved serine-tyrosine dipeptide in Leishmania donovani hypoxanthine-guanine phosphoribosyltransferase is essential for catalytic activity (1997), J. Biol. Chem., 272, 8967-8973.
[Xu 1997] Xu, Y.; Eads, J.; Sacchettini, J.C.; Grubmeyer, C. Kinetic mechanism of human hypoxanthine-guanine phosphoribosyltransferase: rapid phosphoribosyl transfer chemistry (1997), Biochemistry, 36, 3700-3712.
[Munagala 1998a] Munagala, N.R.; Chin, M.S.; Wang, C.C. Steady-state kinetics of the hypoxanthine-guanine-xanthine phosphoribosyltransferase from Tritrichomonas foetus: the role of threonine-47 (1998), Biochemistry, 37, 4045-4051.
[Doyle 1998] Doyle, P.S.; Kanaani, J.; Wang, C.C. Hypoxanthine, guanine, xanthine phosphoribosyltransferase activity in Cryptosporidium parvum (1998), Exp. Parasitol., 89, 9-15.
[Munagala 1998b] Munagala, N.R.; Wang, C.C. Altering the purine specificity of hypoxanthine-guanine-xanthine phosphoribosyltransferase from Tritrichomonas foetus by structure-based point mutations in the enzyme protein (1998), Biochemistry, 37, 16612-16619.
[Shih 1998] Shih, S.; Hwang, H.Y.; Carter, D.; Stenberg, P.; Ullman, B. Localization and targeting of the Leishmania donovani hypoxanthine-guanine phosphoribosyltransferase to the glycosome (1998), J. Biol. Chem., 273, 1534-1541.
[Keough 1999] Keough, D.T.; Ng, A.L.; Winzor, D.J.; Emmerson, B.T.; de Jersey, J. Purification and characterization of Plasmodium falciparum hypoxanthine-guanine-xanthine phosphoribosyltransferase and comparison with the human enzyme (1999), Mol. Biochem. Parasitol., 98, 29-41.
[Page 1999] Page, J.P.; Munagala, N.R.; Wang, C.C. Point mutations in the guanine phosphoribosyltransferase from Giardia lamblia modulate pyrophosphate binding and enzyme catalysis (1999), Eur. J. Biochem., 259, 565-571.
[Heroux 2000] Heroux, A.; White, E.L.; Ross, L.J.; Kuzin, A.P.; Borhani, D.W. Substrate deformation in a hypoxanthine-guanine phosphoribosyltransferase ternary complex: the structural basis for catalysis (2000), Structure Fold. Des., 8, 1309-1318.
[Wang 2001] Wang, F.; Shi, W.; Nieves, E.; Angeletti, R.H.; Schramm, V.L.; Grubmeyer, C. A transition-state analogue reduces protein dynamics in hypoxanthine-guanine phosphoribosyltransferase (2001), Biochemistry, 40, 8043-8054.
[Lee 2001] Lee, C.C.; Medrano, F.J.; Craig, S.P., 3rd; Eakin, A.E. Investigation of the functional role of active site loop II in a hypoxanthine phosphoribosyltransferase (2001), Biochim. Biophys. Acta, 1537, 63-70.
[Monzani 2002] Monzani, P.S.; Alfonzo, J.D.; Simpson, L.; Oliva, G.; Thiemann, O.H. Cloning, characterization and preliminary crystallographic analysis of Leishmania hypoxanthine-guanine phosphoribosyltransferase (2002), Biochim. Biophys. Acta, 1598, 3-9.
[Micheli 2002] Micheli, V.; Gathof, B.S.; Rocchigiani, M.; Jacomelli, G.; Sestini, S.; Peruzzi, L.; Notarantonio, L.; Cerboni, B.; Hayek, G.; Pompucci, G. Biochemical and molecular study of mentally retarded patient with partial deficiency of hypoxanthine-guanine phosphoribosyltransferase (2002), Biochim. Biophys. Acta, 1587, 45-52.
[Sauve 2003] Sauve, A.A.; Cahill, S.M.; Zech, S.G.; Basso, L.A.; Lewandowicz, A.; Santos, D.S.; Grubmeyer, C.; Evans, G.B.; Furneaux, R.H.; Tyler, P.C.; McDermott, A.; Girvin, M.E.; Schramm, V.L. Ionic States of Substrates and Transition State Analogues at the Catalytic Sites of N-Ribosyltransferases (2003), Biochemistry, 42, 5694-5705.
[Somoza 1996] Somoza, J.R.; Chin, M.S.; Wang, C.C.; Fletterick, R.J. Crystal structure of the hypoxanthine-guanine-xanthine phosphoribosyltransferase from the protozoan parasite Tritrichomonas foetus (1996), Biochemistry, 35, 7032-7040.
[You 2003] You, D.; Chen, Q.; Liang, Y.; An, J.; Li, R.; Gu, X.; Luo, M.; Su, X.D. Protein preparation, crystallization and preliminary X-ray crystallographic studies of a thermostable hypoxanthine-guanine phosphoribosyltransferase from Thermoanaerobacter tengcongensis (2003), Acta Crystallogr. Sect. D, 59, 1863-1865.
[Raman 2004] Raman, J.; Sumathy, K.; Anand, R.P.; Balaram, H. A non-active site mutation in human hypoxanthine guanine phosphoribosyltransferase expands substrate specificity (2004), Arch. Biochem. Biophys., 427, 116-122.
[Medrano 2003] Medrano, F.J.; Wenck, M.A.; Eakin, A.E.; Craig, S.P., 3rd Functional roles for amino acids in active site loop II of a hypoxanthine phosphoribosyltransferase (2003), Biochim. Biophys. Acta, 1650, 105-116.
[Butterworth 2004] Butterworth, A.C.; Medrano, F.J.; Eakin, A.E.; Craig, S.P., 3rd Saturation mutagenesis, complement selection, and steady-state kinetic studies illuminate the roles of invariant residues in active site loop I of the hypoxanthine phosphoribosyltransferase from Trypanosoma cruzi (2004), Biochim. Biophys. Acta, 1699, 87-94.
[Wenck 2004] Wenck, M.A.; Medrano, F.J.; Eakin, A.E.; Craig, S.P. Steady-state kinetics of the hypoxanthine phosphoribosyltransferase from Trypanosoma cruzi (2004), Biochim. Biophys. Acta, 1700, 11-18.
[Raman 2005] Raman, J.; Ashok, C.S.; Subbayya, S.I.; Anand, R.P.; Selvi, S.T.; Balaram, H. Plasmodium falciparum hypoxanthine guanine phosphoribosyltransferase. Stability studies on the product-activated enzyme (2005), FEBS J., 272, 1900-1911.
[Chen 2005] Chen, Q.; Liang, Y.; Su, X.; Gu, X.; Zheng, X.; Luo, M. Alternative IMP binding in feedback inhibition of hypoxanthine-guanine phosphoribosyltransferase from Thermoanaerobacter tengcongensis (2005), J. Mol. Biol., 348, 1199-1210.
[Keough 2005] Keough, D.T.; Brereton, I.M.; de Jersey, J.; Guddat, L.W. The crystal structure of free human hypoxanthine-guanine phosphoribosyltransferase reveals extensive conformational plasticity throughout the catalytic cycle (2005), J. Mol. Biol., 351, 170-181.
[Zoref-Shani 2003] Zoref-Shani, E.; Bromberg, Y.; Hirsch, J.; Feinstein, S.; Frishberg, Y.; Sperling, O. A novel point mutation (I137T) in the conserved 5-phosphoribosyl-1-pyrophosphate binding motif of hypoxanthine-guanine phosphoribosyltransferase (HPRTJerusalem) in a variant of Lesch-Nyhan syndrome (2003), Mol. Genet. Metab., 78, 158-161.
[Chen 2003] Chen, Q.; You, D.; Hu, M.; Gu, X.; Luo, M.; Lu, S. Cloning, purification, and characterization of thermostable hypoxanthine-guanine phosphoribosyltransferase from Thermoanaerobacter tengcongensis (2003), Protein Expr. Purif., 32, 239-245.
[Chaudhary 2005] Chaudhary, K.; Donald, R.G.; Nishi, M.; Carter, D.; Ullman, B.; Roos, D.S. Differential localization of alternatively spliced hypoxanthine-xanthine-guanine phosphoribosyltransferase isoforms in Toxoplasma gondii (2005), J. Biol. Chem., 280, 22053-22059.
[Kalra 2007] Kalra, S.; Paul, M.K.; Balaram, H.; Mukhopadhyay, A.K. Application of HPLC to study the kinetics of a branched bi-enzyme system consisting of hypoxanthine-guanine phosphoribosyltransferase and xanthine oxidase - an important biochemical system to evaluate the efficiency of the anticancer drug 6-mercaptopurine (2007), J. Chromatogr. B, 850, 7-14.
[Wu 2007] Wu, C.H.; Lai, H.M.; Yang, M.C.; Liaw, C.C.; Chang, S.J.; Ko, Y.C.; Chen, C.J. Identification of a new single-nucleotide mutation on the hypoxanthine-guanine phosphoribosyltransferase gene from 983 cases with gout in Taiwan (2007), J. Rheumatol., 34, 794-797.
[Mbewe 2007] Mbewe, B.; Chibale, K.; McIntosh, D.B. Purification of human malaria parasite hypoxanthine guanine xanthine phosphoribosyltransferase (HGXPRT) using immobilized Reactive Red 120 (2007), Protein Expr. Purif., 52, 153-158.
[de Souza Dantas 2008] de Souza Dantas, D.; Ramos Dos Santos, C.; Guimaraes Pereira, G.A.; Medrano, F.J. Biochemical and structural characterization of the hypoxanthine-guanine-xanthine phosphoribosyltransferase from Pyrococcus horikoshii (2008), Biochim. Biophys. Acta, 1784, 953-960.
[Deng 2010] Deng, H.; Callender, R.; Schramm, V.L.; Grubmeyer, C. Pyrophosphate activation in hypoxanthine-guanine phosphoribosyltransferase with transition state analogue (2010), Biochemistry, 49, 2705-2714.
[Keough 2009] Keough, D.T.; Hockova, D.; Holy, A.; Naesens, L.M.; Skinner-Adams, T.S.; Jersey, J.; Guddat, L.W. Inhibition of hypoxanthine-guanine phosphoribosyltransferase by acyclic nucleoside phosphonates: a new class of antimalarial therapeutics (2009), J. Med. Chem., 52, 4391-4399.
[Canyuk 2008] Canyuk, B.; E-Wan, A.; Keawwijit, W.; Nualnoi, T.; Sirisatean, L.; Tansakul, P.; Tanthana, C. The role for glutamic acid at position 196 in human hypoxanthine phosphoribosyltransferase (HPRT) as investigated using site-directed mutagenesis (2008), Nucleosides Nucleotides Nucleic Acids, 27, 894-899.
[Biazus 2009] Biazus, G.; Schneider, C.Z.; Palma, M.S.; Basso, L.A.; Santos, D.S. Hypoxanthine-guanine phosphoribosyltransferase from Mycobacterium tuberculosis H37Rv: cloning, expression, and biochemical characterization (2009), Protein Expr. Purif., 66, 185-190.
[Gayathri 2008] Gayathri, P.; Sujay Subbayya, I.; Ashok, C.; Senthamizh Selvi, T.; Balaram, H.; Murthy, M. Crystal structure of a chimera of human and Plasmodium falciparum hypoxanthine guanine phosphoribosyltransferases provides insights into oligomerization (2008), Proteins, 73, 1010-1020.
[Baranowska-Bosiacka 2009] Baranowska-Bosiacka, I.; Dziedziejko, V.; Safranow, K.; Gutowska, I.; Marchlewicz, M.; Dolegowska, B.; Rac, M.E.; Wiszniewska, B.; Chlubek, D. Inhibition of erythrocyte phosphoribosyltransferases (APRT and HPRT) by Pb2+: a potential mechanism of lead toxicity (2009), Toxicology, 259, 77-83.
[Clinch 2013] Clinch, K.; Crump, D.R.; Evans, G.B.; Hazleton, K.Z.; Mason, J.M.; Schramm, V.L.; Tyler, P.C. Acyclic phosph(on)ate inhibitors of Plasmodium falciparum hypoxanthine-guanine-xanthine phosphoribosyltransferase (2013), Bioorg. Med. Chem., 21, 5629-5646.
[Karnawat 2015] Karnawat, V.; Gogia, S.; Balaram, H.; Puranik, M. Differential distortion of purine substrates by human and Plasmodium falciparum hypoxanthine-guanine phosphoribosyltransferase to catalyse the formation of mononucleotides (2015), ChemPhysChem, 16, 2172-2181.
[Barjau Perez-Milicua 2015] Barjau Perez-Milicua, M.; Zenteno-Savin, T.; Crocker, D.E.; Gallo-Reynoso, J.P. Hypoxanthine-guanine phosphoribosyltransferase and inosine 5-monophosphate dehydrogenase activities in three mammalian species: aquatic (Mirounga angustirostris), semi-aquatic (Lontra longicaudis annectens) and terrestrial (Sus scrofa) (2015), Front. Physiol., 6, 212.
[Zhang 2016] Zhang, N.; Gong, X.; Lu, M.; Chen, X.; Qin, X.; Ge, H. Crystal structures of Apo and GMP bound hypoxanthine-guanine phosphoribosyltransferase from Legionella pneumophila and the implications in gouty arthritis (2016), J. Struct. Biol., 194, 311-316.
[Roy 2015a] Roy, S.; Nagappa, L.K.; Prahladarao, V.S.; Balaram, H. Kinetic mechanism of Plasmodium falciparum hypoxanthine-guanine-xanthine phosphoribosyltransferase (2015), Mol. Biochem. Parasitol., 204, 111-120.
[Roy 2015b] Roy, S.; Karmakar, T.; Prahlada Rao, V.S.; Nagappa, L.K.; Balasubramanian, S.; Balaram, H. Slow ligand-induced conformational switch increases the catalytic rate in Plasmodium falciparum hypoxanthine guanine xanthine phosphoribosyltransferase (2015), Mol. Biosyst., 11, 1410-1424.
[Naesens 2013] Naesens, L.; Guddat, L.W.; Keough, D.T.; van Kuilenburg, A.B.; Meijer, J.; Vande Voorde, J.; Balzarini, J. Role of human hypoxanthine guanine phosphoribosyltransferase in activation of the antiviral agent T-705 (favipiravir) (2013), Mol. Pharmacol., 84, 615-629.
[Patta 2015] Patta, P.; Martinelli, L.; Rotta, M.; Abbadi, B.; Santos, D.; Basso, L. Mode of action of recombinant hypoxanthine-guanine phosphoribosyltransferase from Mycobacterium tuberculosis (2015), RSC Adv., 5, 74671-74683.
[Keough 2018] Keough, D.T.; Rejman, D.; Pohl, R.; Zbornikova, E.; Hockova, D.; Croll, T.; Edstein, M.D.; Birrell, G.W.; Chavchich, M.; Naesens, L.M.J.; Pierens, G.K.; Brereton, I.M.; Guddat, L.W. Design of Plasmodium vivax hypoxanthine-guanine phosphoribosyltransferase inhibitors as potential antimalarial therapeutics (2018), ACS Chem. Biol., 13, 82-90 .
[Fateev 2018] Fateev, I.V.; Sinitsina, E.V.; Bikanasova, A.U.; Kostromina, M.A.; Tuzova, E.S.; Esipova, L.V.; Muravyova, T.I.; Kayushin, A.L.; Konstantinova, I.D.; Esipov, R.S. Thermophilic phosphoribosyltransferases Thermus thermophilus HB27 in nucleotide synthesis (2018), Beilstein J. Org. Chem., 14, 3098-3105 .
[Ducati 2017] Ducati, R.G.; Firestone, R.S.; Schramm, V.L. Kinetic isotope effects and transition state structure for hypoxanthine-guanine-xanthine phosphoribosyltransferase from Plasmodium falciparum (2017), Biochemistry, 56, 6368-6376 .
[Valsecchi 2016] Valsecchi, W.M.; Cousido-Siah, A.; Defelipe, L.A.; Mitschler, A.; Podjarny, A.; Santos, J.; Delfino, J.M. The role of the C-terminal region on the oligomeric state and enzymatic activity of Trypanosoma cruzi hypoxanthine phosphoribosyl transferase (2016), Biochim. Biophys. Acta, 1864, 655-666 .
[Eng 2017] Eng, W.S.; Keough, D.T.; Hockova, D.; Winzor, D.J.; Guddat, L.W. Oligomeric state of hypoxanthine-guanine phosphoribosyltransferase from Mycobacterium tuberculosis (2017), Biochimie, 135, 6-14 .
[Opoku 2019] Opoku, F.; Govender, P.P.; Pooe, O.J.; Simelane, M.B.C. Evaluating iso-mukaadial acetate and ursolic acid acetate as Plasmodium falciparum hypoxanthine-guanine-xanthine phosphoribosyltransferase inhibitors (2019), Biomolecules, 9, 861 .
[Eng 2016] Eng, W.; Hockova, D.; Spacek, P.; Baszczynski, O.; Janeba, Z.; Naesens, L.; Keough, D.; Guddat, L. Crystal structures of acyclic nucleoside phosphonates in complex with Escherichia coli hypoxanthine phosphoribosyltransferase (2016), ChemistrySelect, 1, 6267-6276 .
[Acosta 2020] Acosta, J.; Del Arco, J.; Del Pozo, M.L.; Herrera-Tapias, B.; Clemente-Suarez, V.J.; Berenguer, J.; Hidalgo, A.; Fernandez-Lucas, J. Hypoxanthine-guanine phosphoribosyltransferase/adenylate kinase from Zobellia galactanivorans a bifunctional catalyst for the synthesis of nucleoside-5-mono-, di- and triphosphates (2020), Front. Bioeng. Biotechnol., 8, 677 .
[Lopez-Cruz 2016] Lopez-Cruz, R.I.; Crocker, D.E.; Gaxiola-Robles, R.; Bernal, J.A.; Real-Valle, R.A.; Lugo-Lugo, O.; Zenteno-Savin, T. Plasma hypoxanthine-guanine phosphoribosyl transferase activity in bottlenose dolphins contributes to avoiding accumulation of non-recyclable purines (2016), Front. Physiol., 7, 213 .
[Knejzlik 2020] Knejzlik, Z.; Herkommerova, K.; Hockova, D.; Pichova, I. Hypoxanthine-guanine phosphoribosyltransferase is dispensable for Mycobacterium smegmatis viability (2020), J. Bacteriol., 202, e00710-19 .
[Spacek 2017] Spacek, P.; Keough, D.T.; Chavchich, M.; Dracinsky, M.; Janeba, Z.; Naesens, L.; Edstein, M.D.; Guddat, L.W.; Hockova, D. Synthesis and evaluation of asymmetric acyclic nucleoside bisphosphonates as inhibitors of Plasmodium falciparum and human hypoxanthine-guanine-(xanthine) phosphoribosyltransferase (2017), J. Med. Chem., 60, 7539-7554 .
[Romanello 2019] Romanello, L.; Zeraik, A.E.; de Freitas Fernandes, A.; Torini, J.R.; Bird, L.E.; Nettleship, J.E.; Rada, H.; Reddivari, Y.; Owens, R.J.; Serrao, V.H.B.; DeMarco, R.; Brandao-Neto, J.; Pereira, H.D. In vitro and in vivo characterization of the multiple isoforms of Schistosoma mansoni hypoxanthine-guanine phosphoribosyltransferases (2019), Mol. Biochem. Parasitol., 229, 24-34 .
[Townsend 2018] Townsend, M.H.; Felsted, A.M.; Burrup, W.; Robison, R.A.; O'Neill, K.L. Examination of hypoxanthine guanine phosphoribosyltransferase as a biomarker for colorectal cancer patients (2018), Mol. Cell. Oncol., 5, e1481810 .
[Roy 2016] Roy, S.; Karmakar, T.; Nagappa, L.K.; Prahlada Rao, V.S.; Balasubramanian, S.; Balaram, H. Role of W181 in modulating kinetic properties of Plasmodium falciparum hypoxanthine guanine xanthine phosphoribosyltransferase (2016), Proteins, 84, 1658-1669 .
[Teran 2016] Teran, D.; Hockova, D.; Cesnek, M.; Zikova, A.; Naesens, L.; Keough, D.T.; Guddat, L.W. Crystal structures and inhibition of Trypanosoma brucei hypoxanthine-guanine phosphoribosyltransferase (2016), Sci. Rep., 6, 35894 .
[Zhang 2023] Zhang, L.; Kiruba, G.S.M.; Lee, J.K. Gas-phase studies of hypoxanthine-guanine-(xanthine) phosphoribosyltransferase (HG(X)PRT) substrates (2023), J. Org. Chem., 88, 6816-6826.